MNXR200131: phosphatidylinositol deacylase

Reaction: 1-octadecanoyl-sn-glycero-3-phospho-(1D-myo-inositol) (MNXM1106088) + H(+) (MNXM1) + (4Z,7Z,10Z,13Z,16Z,19Z)-docosahexaenoate (MNXM7161) = 1-octadecanoyl-2-(4Z,7Z,10Z,13Z,16Z,19Z-docosahexaenoyl)-sn-glycero-3-phospho-1D-myo-inositol (MNXM1371744) + H2O (WATER)
Mass and charge balanced.
Compounds:
- 1-octadecanoyl-sn-glycero-3-phospho-(1D-myo-inositol) (MNXM1106088; chebi:74243), C27H52O12P, charge -1, SMILES CCCCCCCCCCCCCCCCCC(=O)OC[C@@H](O)COP(=O)([O-])O[C@@H]1[C@H](O)[C@H](O)[C@@H](O)[C@H](O)[C@H]1O
- H(+) (MNXM1; mnx:PROTON), H, charge 1, SMILES [H+]
- (4Z,7Z,10Z,13Z,16Z,19Z)-docosahexaenoate (MNXM7161; chebi:77016), C22H31O2, charge -1, SMILES CC/C=C\C/C=C\C/C=C\C/C=C\C/C=C\C/C=C\CCC(=O)[O-]
- 1-octadecanoyl-2-(4Z,7Z,10Z,13Z,16Z,19Z-docosahexaenoyl)-sn-glycero-3-phospho-1D-myo-inositol (MNXM1371744; slm:000020017), C49H82O13P, charge -1, SMILES CC/C=C\C/C=C\C/C=C\C/C=C\C/C=C\C/C=C\CCC(=O)O[C@H](COC(=O)CCCCCCCCCCCCCCCCC)COP(=O)([O-])O[C@@H]1[C@H](O)[C@H](O)[C@@H](O)[C@H](O)[C@H]1O
- H2O (WATER; mnx:WATER), H2O, charge 0, SMILES [H]O[H]
EC numbers: 3.1.1.52 (phosphatidylinositol deacylase)

The same reaction in each source database:
- MetaCyc RXN-23571: PI(18:0/22:6) + H2O => 1-stearoyl-sn-glycero-3-phosphoinositol + (4Z,7Z,10Z,13Z,16Z,19Z)-docosahexaenoate + H+
